MNXR199329: reaction in the MetaNetX namespace

Reaction: adenosylcob(III)inamide phosphate (MNXM1104880) + a cobamide lower ligand ribotide (MNXM1566352) = an adenosylcobamide (MNXM1135842) + H2O (WATER)
Not balanced or not checked.
EC numbers: 3.1.3.M12

The same reaction in each source database:
- MetaCyc RXN-22475: an adenosylcobamide + H2O => adenosyl-cobinamide phosphate + a cobamide lower ligand ribotide + H+
